# tetrahydrodipicolinate succinylase (2,3,4,5-tetrahydropyridine-2,6-dicarboxylate N-succinyltransferase, dapD, UniProt P0A9D8)

Organism: Escherichia coli K-12
EC: 2.3.1.117
Copies in the complex: 2

## Reactions catalysed
(S)-2,3,4,5-tetrahydrodipicolinate + Succinyl-CoA + Water => Coenzyme A + N-Succinyl-2-amino-6-ketopimelate

## Function
Involved in 2,3,4,5-tetrahydropyridine-2,6-dicarboxylate N-succinyltransferase activity. Succinyl-CoA + (S)-2,3,4,5-tetrahydropyridine- 2,6-dicarboxylate + H(2)O = CoA + N-succinyl-L-2-amino-6- oxoheptanedioate.